TM1030 regulon
Thermotoga lettingae TMO, RegPrecise 3

Biological process: Multidrug resistance
Regulator family: TetR
Regulator locus tag: Tlet_1860
Regulog: TM1030 - Thermotogales
Regulator type: Transcription factor
Regulation mode: repressor
Size: 3 genes in 1 operons
Method: comparative genomics reconstruction; positions are relative to the first gene's start codon

Regulated operons:
Operon TM1028-TM1029-TM1030
  Site: TATTGACCACATGGTCAATA at -65 (score 5.1)
  TM1028 (Tlet_1862): Predicted ABC transport system, ATP-binding protein
  TM1029 (Tlet_1861): Predicted ABC transport system, permease protein
  TM1030 (Tlet_1860): Predicted multidrug resistance transcription regulator, TetR family
